Drug: Isosorbide mononitrate (JP19/USP/INN)
KEGG drug D00630
Also called: Imdur (TN); Ismo (TN)

Properties:
- Formula: C6H9NO6
- Exact mass: 191.0430
- Mol weight: 191.14

Efficacy:
- Vasodilator (coronary)

Diseases:
- Angina pectoris

Class:
- Cardiovascular agent
- DG01657  Nitrovasodilator

Products:
- ISOSORBIDE MONONITRATE (A-S Medication Solutions), ISOSORBIDE MONONITRATE (A-S Medication Solutions), ISOSORBIDE MONONITRATE (A-S Medication Solutions), ISOSORBIDE MONONITRATE (A-S Medication Solutions), ISOSORBIDE MONONITRATE (A-S Medication Solutions), ISOSORBIDE MONONITRATE (ANI Pharmaceuticals), ISOSORBIDE MONONITRATE (Actavis Pharma), ISOSORBIDE MONONITRATE (American Health Packaging), ISOSORBIDE MONONITRATE (Aphena Pharma Solutions - Tennessee), ISOSORBIDE MONONITRATE (Aphena Pharma Solutions - Tennessee), ISOSORBIDE MONONITRATE (Aphena Pharma Solutions - Tennessee), ISOSORBIDE MONONITRATE (Aurobindo Pharma Limited), ISOSORBIDE MONONITRATE (Bryant Ranch Prepack), ISOSORBIDE MONONITRATE (Bryant Ranch Prepack), ISOSORBIDE MONONITRATE (Bryant Ranch Prepack), ISOSORBIDE MONONITRATE (Cardinal Health 107), ISOSORBIDE MONONITRATE (Chartwell RX), ISOSORBIDE MONONITRATE (Coupler LLC), ISOSORBIDE MONONITRATE (Coupler LLC), ISOSORBIDE MONONITRATE (Coupler LLC), ISOSORBIDE MONONITRATE (Coupler LLC), ISOSORBIDE MONONITRATE (Edenbridge Pharmaceuticals LLC.), ISOSORBIDE MONONITRATE (Edenbridge Pharmaceuticals LLC.), ISOSORBIDE MONONITRATE (Genus Lifesciences), ISOSORBIDE MONONITRATE (Golden State Medical Supply), ISOSORBIDE MONONITRATE (Ingenus Pharmaceuticals), ISOSORBIDE MONONITRATE (Lannett Company), ISOSORBIDE MONONITRATE (Major Pharmaceuticals), ISOSORBIDE MONONITRATE (NCS HealthCare of KY), ISOSORBIDE MONONITRATE (NCS HealthCare of KY), ISOSORBIDE MONONITRATE (Northwind Health Company), ISOSORBIDE MONONITRATE (NuCare Pharmaceuticals), ISOSORBIDE MONONITRATE (OMNIVIUM PHARMACEUTICALS LLC.), ISOSORBIDE MONONITRATE (Proficient Rx LP), ISOSORBIDE MONONITRATE (REMEDYREPACK), ISOSORBIDE MONONITRATE (Shandong New Time Pharmaceutical), ISOSORBIDE MONONITRATE (Torrent Pharmaceuticals Limited)

Classification:
- Anatomical Therapeutic Chemical (ATC) classification > C CARDIOVASCULAR SYSTEM > C01 CARDIAC THERAPY > C01D VASODILATORS USED IN CARDIAC DISEASES > C01DA Organic nitrates > C01DA14 Isosorbide mononitrate
- USP drug classification > Cardiovascular Agents > Vasodilators > Vasodilators, Direct-acting Arterial/Venous > Isosorbide Mononitrate
- Therapeutic category of drugs in Japan > 2  Agents affecting individual organs > 21  Cardiovascular agents > 217  Vasodilators > 2171  Coronary dilators
- Drug groups > Cardiovascular agent > DG01657  Nitrovasodilator > DG01270  Isosorbide nitrate
- Drugs listed in the Japanese Pharmacopoeia > Chemicals
- Pharmacogenomic biomarkers [br08341.html] > Polymorphisms and mutations affecting drug response

Comment:
- Organic nitrate
- Osmotic diuretic
- Nitric oxide donor
- Same as: C07714
- Therapeutic category: 2171
- ATC code: C01DA14
- Chemical structure group: DG01270
- Product (DG01270): D00516<JP/US> D00630<JP/US>

Cross-references:
- CAS: 16051-77-7
- PubChem: 7847696
- ChEBI: 6062
- LigandBox: D00630
- J-GLOBAL: J22.753F
